Internalization of DOX-EBP conjugate into P-gp-overexpressing cells via endocytosis
Targeted delivery of doxorubicin through conjugation with EGF receptor–binding peptide overcomes drug resistance in human colon cancer cells. Shibin Ai, et al. Br J Pharmacol. 2013 Apr;168(7):1719-1735. PMC3605878, F11

Internalization of DOX-EBP conjugate into P-gp-overexpressing cells via endocytosis. (A) Resistance model of cells to free DOX by P-gp pump (Aller et al.,; Eckford and Sharom,). The two cytoplasmic, nucleotide-binding domains (NBD) of P-gp polypeptide bind and hydrolyse ATP, while the two transmembrane domains (TMD) form a pathway for substrates to cross the plasma membrane. DOX approaching the cell is rapidly partitioned into the outer leaflet of the lipid bilayer and is closely bound to the drug-binding sites within the TMD. Then the cytosolic NBD is opened with the DOX-binding cavity formed by TMD facing towards the cytosol. This is followed by an ATP-dependent closure of the NBD and a concomitant alteration of P-gp to an outward-facing conformation, and the DOX is subsequently released outside of the cell. As a result, DOX is removed from the plasma membrane leaflet before entering the cell interior, leading to a lowered intracellular DOX level and thus drug resistance of the cell. (B) Cellular internalization model of DOX-EBP conjugate bypassing the P-gp pump. When approaching the extracellular side of the plasma membrane, the DOX-EBP conjugate cannot partition into the lipid bilayer and instead binds to the extracellular fragment of the EGF receptor (EGFR) on the cell surface, forming a receptor–conjugate complex. The conjugate is accumulated in an endosome and transported into the cell via receptor-mediated endocytosis. Once inside the cytoplasm, the conjugate is hydrolysed by a cellular esterase and the active DOX is released. Upon entering the nucleus, the DOX exerts its pharmacological action. Therefore, the DOX-EBP conjugate can bypass the P-gp pump by entering the DOX-resistant cell via receptor-mediated endocytosis and as a result overcomes the DOX resistance of the cell.
